Relations of Homo sapiens ATP1B4 in Comparative Toxicogenomics Database, through Pathway Commons
This database curates links between chemicals and genes. Its gene-to-gene pairs are inferred by rule, often only because both genes are linked to the same chemical, so the cited papers may not show a direct effect.

ATP1B4 has its expression controlled by PPARA [PMID 19710929].
ATP1B4 is affected by Vanadium [PMID 19000753]; benzo[a]pyrene [PMID 27901495]; bisphenol A [PMID 31601247]; doxorubicin [PMID 28940058]; etoposide [PMID 29397400]; fulvestrant [PMID 31601247]; methylmercury chloride [PMID 28001369]; pirinixic acid [PMID 19710929]; sodium arsenite [PMID 28589171]; sunitinib [PMID 31533062].